Reaction: (2R,3S)-3-isopropylmalate:NAD+ oxidoreductase
KEGG reaction R04426

Equation:
(2R,3S)-3-Isopropylmalate + NAD+ <=> (2S)-2-Isopropyl-3-oxosuccinate + NADH + H+

Compounds:
NAD+ (C00003, C21H28N7O14P2)
NADH (C00004, C21H29N7O14P2)
H+ (C00080, H)
(2S)-2-Isopropyl-3-oxosuccinate (C04236, C7H10O5)
(2R,3S)-3-Isopropylmalate (C04411, C7H12O5)

Substrate-product pairs:
NAD+ / NADH (RC00001)
(2S)-2-Isopropyl-3-oxosuccinate / (2R,3S)-3-Isopropylmalate (RC00084)

Pathways:
Valine, leucine and isoleucine biosynthesis (map00290)
Metabolic pathways (map01100)
Biosynthesis of secondary metabolites (map01110)
2-Oxocarboxylic acid metabolism (map01210)

Modules:
Leucine biosynthesis, 2-oxoisovalerate => 2-oxoisocaproate (M00432)

Enzymes:
3-isopropylmalate dehydrogenase (EC 1.1.1.85)

Orthologs:
3-isopropylmalate dehydrogenase (leuB, IMDH, K00052): budding yeast LEU2; Arabidopsis IMD3, IMD2; E. coli leuB
3-isopropylmalate/methylthioalkylmalate dehydrogenase (MAM-D, IMDH3, K21360): Arabidopsis IMD1

Comment:
subsequently R01652

Cross-references:
RHEA: 10895
